Organism: Synechococcus sp. (strain JA-2-3B'a(2-13)) (Cyanobacteria bacterium Yellowstone B-Prime)

Member: Cobyric acid synthase, gene cobQ (CYB_2173), UniProt Q2JJP4
  Function: Catalyzes amidations at positions B, D, E, and G on adenosylcobyrinic A,C-diamide. NH(2) groups are provided by glutamine, and one molecule of ATP is hydrogenolyzed for each amidation.
  Evidence for the pathway: by sequence model

Sub-pathway: cob(II)yrinate a,c-diamide from sirohydrochlorin (anaerobic route)
Step 6 of 10: Cobalt-precorrin-5B C(1)-methyltransferase, gene cbiD (CYB_2767), UniProt Q2JI70, EC 2.1.1.195
  Co-precorrin-5B + S-adenosyl-L-methionine = Co-precorrin-6A + S-adenosyl-L-homocysteine [RHEA:26285]
  Function: Catalyzes the methylation of C-1 in cobalt-precorrin-5B to form cobalt-precorrin-6A.
  Evidence for the pathway: by sequence model

Pathway: adenosylcobalamin biosynthesis (cofactor biosynthesis) in Synechococcus sp. (strain JA-2-3B'a(2-13)) (Cyanobacteria bacterium Yellowstone B-Prime).
